UMP biosynthesis via de novo pathway in Lacticaseibacillus casei (strain BL23) (Lactobacillus casei)

Class: Pyrimidine metabolism

Sub-pathway: (S)-dihydroorotate from bicarbonate
Step 1 of 3: Carbamoyl phosphate synthase large chain, gene carB (LCABL_16750), UniProt B3WEF5, EC 6.3.4.16, 6.3.5.5
  hydrogencarbonate + L-glutamine + 2 ATP + H2O = carbamoyl phosphate + L-glutamate + 2 ADP + phosphate + 2 H(+) [RHEA:18633]
  hydrogencarbonate + NH4(+) + 2 ATP = carbamoyl phosphate + 2 ADP + phosphate + 2 H(+) [RHEA:18029]
  Cofactors: Mg(2+), Mn(2+)
  Function: Large subunit of the glutamine-dependent carbamoyl phosphate synthetase (CPSase). CPSase catalyzes the formation of carbamoyl phosphate from the ammonia moiety of glutamine, carbonate, and phosphate donated by ATP, constituting the first step of 2 biosynthetic pathways, one leading to arginine and/or urea and the other to pyrimidine nucleotides. The large subunit (synthetase) binds the substrates ammonia (free or transferred from glutamine from the small subunit), hydrogencarbonate and ATP and carries out an ATP-coupled ligase reaction, activating hydrogencarbonate by forming carboxy phosphate which reacts with ammonia to form carbamoyl phosphate.
  Evidence for the pathway: by sequence model
